F2 (Homo sapiens): relations recorded in PathBank
These relations were computed from reaction records, so a cited paper may support only one of the underlying steps.

F2 changes the state of FGA [PMID 1930190, 2384594, 2742826, 9459334, 9469622, 11833835 and 2 more]; FGB [PMID 1930190, 2384594, 2742826, 9459334, 9469622, 11833835 and 2 more]; FGG [PMID 1930190, 2384594, 2742826, 9459334, 9469622, 11833835 and 2 more].